Complex: HCN3 channel complex
Organism: Mus musculus
Complex Portal accession: CPX-270
Also called: K+/Na+ hyperpolarization-activated cyclic nucleotide-gated channel 3 complex; Potassium/sodium hyperpolarization-activated cyclic nucleotide-gated channel 3 complex
Assembly: Homotetramer

Hyperpolarization-activated cyclic nucleotide-gated (HCN) ion channel that is activated by membrane hyperpolarization but contrary to other HCN channels, HCN3 is not activated by cAMP (which may even act as a weak inhibitor for the HCN3 channel). Exhibits selectivity for potassium over sodium ions and contributes to the native pacemaker currents in heart (If) and in neurons (Ih). Contrary to other ion-gated channels, HCN channels do not require an accessory unit but depolarisation activity is affected by optional accessory proteins such as TRIP8b (PEX5L, Q8C437) or lipids such as phosphatidylinositol-4,5-biphosphate.

Properties: Each Hcn3 subunit contains a transmembrane domain (TMD), similar to other voltage-gated K+ channels, and a C-terminal cyclic nucleotide binding domain (CNBD). Tetramerisation is facilitated through the C-terminal linker (between the last TMD and the CNBD) and the CNBD itself.

Gene Ontology: cAMP binding (GO:0030552); sodium ion import across plasma membrane (GO:0098719); potassium ion import across plasma membrane (GO:1990573); cellular response to cAMP (GO:0071320); inward rectifier potassium channel activity (GO:0005242); regulation of cation channel activity (GO:2001257); regulation of heart rate (GO:0086091); regulation of SA node cell action potential (GO:0098907); regulation of membrane depolarization (GO:0003254); voltage-gated sodium channel activity (GO:0005248); HCN channel complex (GO:0098855)

Components:
1. Hcn3 (Potassium/sodium hyperpolarization-activated cyclic nucleotide-gated channel 3, UniProt O88705), 4 copies

Ligands: Sodium ion (Na+, CHEBI:29101); Potassium ion (K+, CHEBI:29103)
Evidence: biological system reconstruction evidence based on homology evidence used in manual assertion (ECO:0005610)
References: PMID 19555650, PMID 19181406, PMID 21753018, PMID 22006928, PMID 11331358, PMID 21358644, PMID 25580535